One subsystem of iBsu1103 (BioModels MODEL2408030002), a genome-scale metabolic model of an unnamed organism: 275 reactions and 40 genes (part 2 of 2).

reaction | equation | compartment | EC | gene rule | PMID
FACOAL140(ISO) | ATP_C10H13N5O13P3 + CoA_C21H33N7O16P3S + H+_H + fa1_C14H27O2 -> Pyrophosphate_H2O7P2 + AMP_C10H13N5O7P + fa1coa_C35H59N7O17P3S | cytosol | 6.2.1.3 | (MUY_01150) or (MUY_03141) or (MUY_02182) or (MUY_00273) | -
isotetradecanoyl-glycerol-3-phosphate O-acyltransferase | sn Glycerol 3 phosphate + fa1coa_C35H59N7O17P3S -> CoA_C21H33N7O16P3S + 1 isotetradecanoyl sn glycerol 3 phosphate | cytosol | 2.3.1.15 | MUY_01820 and MUY_02089 | -
isotetradecanoyl-1-acylglycerol-3-phosphate O-acyltransferase | fa1coa_C35H59N7O17P3S + 1 isotetradecanoyl sn glycerol 3 phosphate -> CoA_C21H33N7O16P3S + 1,2 diisotetradecanoyl sn glycerol 3 phosphate | cytosol | 2.3.1.51 | MUY_01054 | -
isotetradecanoyl-phosphatidate cytidylyltransferase | CTP_C9H13N3O14P3 + 1,2 diisotetradecanoyl sn glycerol 3 phosphate <-> Pyrophosphate_H2O7P2 + CDP 1,2 diisotetradecanoylglycerol | cytosol | 2.7.7.41 | MUY_01886 | -
isotetradecanoyl-CDPdiacylglycerol-serine O-phosphatidyltransferase | L Serine + CDP 1,2 diisotetradecanoylglycerol -> CMP_C9H13N3O8P + H+_H + Diisotetradecanoylphosphatidylserine_C34H64NO10P | cytosol | 2.7.8.8 | MUY_03464 | -
butyryl-[acyl-carrier protein]:malonyl-[acyl-carrier-protein] | H+_H + Butyryl [acp] + Malonyl [acyl carrier protein] -> CO2_CO2 + 3 Oxohexanoyl [acp] + Acyl carrier protein | cytosol | 2.3.1.41 | (MUY_01279 and MUY_01280) or (MUY_01142 and MUY_01280) | -
(3R)-3-Hydroxyhexanoyl-[acyl-carrier-protein]:NADP+ oxidoreductase | NADP+_C21H26N7O17P3 + (R) 3 Hydroxyhexanoyl [acp] <-> NADPH_C21H27N7O17P3 + H+_H + 3 Oxohexanoyl [acp] | cytosol | 1.1.1.100 | MUY_01822 | -
4-methyl-trans-pent-2-enoyl-ACP:NAD+ oxidoreductase (A-specific) | NADH_C21H27N7O14P2 + H+_H + 4 methyl trans pent 2 enoyl ACP -> NAD+_C21H26N7O14P2 + 4 methyl pentanoyl ACP | cytosol | 1.3.1.0 | (MUY_01329) or (MUY_03428) | -
(S)-Hydroxydecanoyl-CoA:NAD+ oxidoreductase | NAD+_C21H26N7O14P2 + (S) Hydroxydecanoyl CoA <-> NADH_C21H27N7O14P2 + H+_H + 3 Oxodecanoyl CoA | cytosol | 1.1.1.35 | MUY_03592 | -
Octanoyl-CoA:acetyl-CoA C-acyltransferase | Acetyl CoA + Octanoyl CoA <-> CoA_C21H33N7O16P3S + 3 Oxodecanoyl CoA | cytosol | 2.3.1.16 | (MUY_03591) or (MUY_04106) | -
FACOAL150(anteiso) | ATP_C10H13N5O13P3 + CoA_C21H33N7O16P3S + H+_H + fa4_C15H29O2 -> Pyrophosphate_H2O7P2 + AMP_C10H13N5O7P + fa4coa_C36H61N7O17P3S | cytosol | 6.2.1.3 | (MUY_01150) or (MUY_03141) or (MUY_02182) or (MUY_00273) | -
anteisopentadecanoyl-glycerol-3-phosphate O-acyltransferase | sn Glycerol 3 phosphate + fa4coa_C36H61N7O17P3S -> CoA_C21H33N7O16P3S + 1 anteisopentadecanoyl sn glycerol 3 phosphate | cytosol | 2.3.1.15 | MUY_01820 and MUY_02089 | -
anteisopentadecanoyl-1-acylglycerol-3-phosphate O-acyltransferase | fa4coa_C36H61N7O17P3S + 1 anteisopentadecanoyl sn glycerol 3 phosphate -> CoA_C21H33N7O16P3S + 1,2 dianteisopentadecanoyl sn glycerol 3 phosphate | cytosol | 2.3.1.51 | MUY_01054 | -
anteisopentadecanoyl-phosphatidic acid phosphatase | H2O_H2O + 1,2 dianteisopentadecanoyl sn glycerol 3 phosphate -> Orthophosphate_HO4P + H+_H + 1,2 Dianteisopentadecanoyl sn glycerol | cytosol | 3.1.3.4 | MUY_02795 | -
anteisopentadecanoyl-Diacylglycerol kinase | ATP_C10H13N5O13P3 + 1,2 Dianteisopentadecanoyl sn glycerol <-> ADP_C10H13N5O10P2 + 1,2 dianteisopentadecanoyl sn glycerol 3 phosphate | cytosol | 2.7.1.107 | MUY_02795 | -
anteisopentadecanoyl-phosphatidate cytidylyltransferase | CTP_C9H13N3O14P3 + 1,2 dianteisopentadecanoyl sn glycerol 3 phosphate <-> Pyrophosphate_H2O7P2 + CDP 1,2 dianteisopentadecanoylglycerol | cytosol | 2.7.7.41 | MUY_01886 | -
anteisopentadecanoyl-CDPdiacylglycerol-serine O-phosphatidyltransferase | L Serine + CDP 1,2 dianteisopentadecanoylglycerol -> CMP_C9H13N3O8P + H+_H + Dianteisopentadecanoylphosphatidylserine_C36H68NO10P | cytosol | 2.7.8.8 | MUY_03464 | -
acyl-CoA dehydrogenase (hexadecanoyl-CoA) | NADH_C21H27N7O14P2 + H+_H + trans Hexadec 2 enoyl CoA -> NAD+_C21H26N7O14P2 + Palmitoyl CoA | cytosol | 1.3.99.3 | (MUY_04103) or (MUY_03590) or (MUY_00519) | -
(S)-Hydroxyhexanoyl-CoA:NAD+ oxidoreductase | NAD+_C21H26N7O14P2 + (S) Hydroxyhexanoyl CoA <-> NADH_C21H27N7O14P2 + H+_H + 3 Oxohexanoyl CoA | cytosol | 1.1.1.35 | MUY_03592 | -
Acetyl-CoA:acetyl-CoA C-acetyltransferase | Acetyl CoA + Butanoyl CoA <-> CoA_C21H33N7O16P3S + 3 Oxohexanoyl CoA | cytosol | 2.3.1.9 | (MUY_03591) or (MUY_04106) | -
FACOAL150(ISO) | ATP_C10H13N5O13P3 + CoA_C21H33N7O16P3S + H+_H + fa3_C15H29O2 -> Pyrophosphate_H2O7P2 + AMP_C10H13N5O7P + fa3coa_C36H61N7O17P3S | cytosol | 6.2.1.3 | (MUY_01150) or (MUY_03141) or (MUY_02182) or (MUY_00273) | -
isopentadecanoyl-1-acylglycerol-3-phosphate O-acyltransferase | fa3coa_C36H61N7O17P3S + 1 isopentadecanoyl sn glycerol 3 phosphate -> CoA_C21H33N7O16P3S + 1,2 diisopentadecanoyl sn glycerol 3 phosphate | cytosol | 2.3.1.51 | MUY_01054 | -
isopentadecanoyl-phosphatidic acid phosphatase | H2O_H2O + 1,2 diisopentadecanoyl sn glycerol 3 phosphate -> Orthophosphate_HO4P + H+_H + 1,2 Diisopentadecanoyl sn glycerol | cytosol | 3.1.3.4 | MUY_02795 | -
isopentadecanoyl-Diacylglycerol kinase | ATP_C10H13N5O13P3 + 1,2 Diisopentadecanoyl sn glycerol <-> ADP_C10H13N5O10P2 + 1,2 diisopentadecanoyl sn glycerol 3 phosphate | cytosol | 2.7.1.107 | MUY_02795 | -
isopentadecanoyl-phosphatidate cytidylyltransferase | CTP_C9H13N3O14P3 + 1,2 diisopentadecanoyl sn glycerol 3 phosphate <-> Pyrophosphate_H2O7P2 + CDP 1,2 diisopentadecanoylglycerol | cytosol | 2.7.7.41 | MUY_01886 | -
isopentadecanoyl-CDPdiacylglycerol-serine O-phosphatidyltransferase | L Serine + CDP 1,2 diisopentadecanoylglycerol -> CMP_C9H13N3O8P + H+_H + Diisopentadecanoylphosphatidylserine_C36H68NO10P | cytosol | 2.7.8.8 | MUY_03464 | -
8-methyl-trans-dec-2-enoyl-ACP:NAD+ oxidoreductase (A-specific) | NADH_C21H27N7O14P2 + H+_H + 8 methyl trans dec 2 enoyl ACP -> NAD+_C21H26N7O14P2 + 8 methyl decanoyl ACP | cytosol | 1.3.1.0 | (MUY_01329) or (MUY_03428) | -
6-Carboxyhexanoyl-CoA:L-alanine C-carboxyhexanoyltransferase | L Alanine + H+_H + 6 Carboxyhexanoyl CoA -> CoA_C21H33N7O16P3S + CO2_CO2 + 8 Amino 7 oxononanoate | cytosol | 2.3.1.47 | MUY_00808 | -
FACOAL170(anteiso) | ATP_C10H13N5O13P3 + CoA_C21H33N7O16P3S + H+_H + fa12_C17H33O2 -> Pyrophosphate_H2O7P2 + AMP_C10H13N5O7P + fa12coa_C38H65N7O17P3S | cytosol | 6.2.1.3 | (MUY_01150) or (MUY_03141) or (MUY_02182) or (MUY_00273) | -
anteisoheptadecanoyl-1-acylglycerol-3-phosphate O-acyltransferase | fa12coa_C38H65N7O17P3S + 1 anteisoheptadecanoyl sn glycerol 3 phosphate -> CoA_C21H33N7O16P3S + 1,2 dianteisoheptadecanoyl sn glycerol 3 phosphate | cytosol | 2.3.1.51 | MUY_01054 | -
anteisoheptadecanoyl-phosphatidate cytidylyltransferase | CTP_C9H13N3O14P3 + 1,2 dianteisoheptadecanoyl sn glycerol 3 phosphate <-> Pyrophosphate_H2O7P2 + CDP 1,2 dianteisoheptadecanoylglycerol | cytosol | 2.7.7.41 | MUY_01886 | -
anteisoheptadecanoyl-CDPdiacylglycerol-serine O-phosphatidyltransferase | L Serine + CDP 1,2 dianteisoheptadecanoylglycerol -> CMP_C9H13N3O8P + H+_H + Dianteisoheptadecanoylphosphatidylserine_C40H76NO10P | cytosol | 2.7.8.8 | MUY_03464 | -
Hexadecanoyl-[acyl-carrier protein:malonyl-CoA | NADPH_C21H27N7O17P3 + H+_H + trans Hexadec 2 enoyl [acp] -> NADP+_C21H26N7O17P3 + Hexadecanoyl [acp] | cytosol | 1.3.1.10 | MUY_00933 | -
(3R)-3-Hydroxybutanoyl-[acyl-carrier protein]:NADP+ oxidoreductase | NADP+_C21H26N7O17P3 + (3R) 3 Hydroxybutanoyl [acyl carrier protein] <-> NADPH_C21H27N7O17P3 + H+_H + Acetoacetyl [acp] | cytosol | 1.1.1.100 | MUY_01822 | -
Hexanoyl-[acyl-carrier protein]:malonyl-CoA | NADH_C21H27N7O14P2 + H+_H + trans Hex 2 enoyl [acp] -> NAD+_C21H26N7O14P2 + Hexanoyl [acp] | cytosol | 1.3.1.9 | (MUY_01329) or (MUY_03428) | -
12-methyl-trans-tetra-dec-2-enoyl-ACP:NAD+ oxidoreductase (A-specific) | NADH_C21H27N7O14P2 + H+_H + 12 methyl trans tetra dec 2 enoyl ACP -> NAD+_C21H26N7O14P2 + 12 methyl tetra decanoyl ACP | cytosol | 1.3.1.0 | (MUY_01329) or (MUY_03428) | -
12-methyl-tetra-decanoyl-ACP:malonyl-[acyl-carrier-protein] C-acyltransferase (decarboxylating) | H+_H + Malonyl [acyl carrier protein] + 12 methyl tetra decanoyl ACP -> CO2_CO2 + Acyl carrier protein + 14 methyl 3 oxo hexa decanoyl ACP | cytosol | 2.3.1.0 | (MUY_01279 and MUY_01280) or (MUY_01142 and MUY_01280) | -
14-methyl-3-oxo-hexa-decanoyl-ACP:NADP+ oxidoreductase | NADPH_C21H27N7O17P3 + H+_H + 14 methyl 3 oxo hexa decanoyl ACP <-> NADP+_C21H26N7O17P3 + 14 methyl 3 hydroxy hexa decanoyl ACP | cytosol | 1.1.1.0 | MUY_01822 | -
14-methyl-3-hydroxy-hexa-decanoyl-ACP hydro-lyase | 14 methyl 3 hydroxy hexa decanoyl ACP <-> H2O_H2O + 14 methyl trans hexa dec 2 enoyl ACP | cytosol | 4.2.1.0 | MUY_04008 | -
14-methyl-trans-hexa-dec-2-enoyl-ACP:NAD+ oxidoreductase (A-specific) | NADH_C21H27N7O14P2 + H+_H + 14 methyl trans hexa dec 2 enoyl ACP -> NAD+_C21H26N7O14P2 + 14 methyl hexa decanoyl ACP | cytosol | 1.3.1.0 | (MUY_01329) or (MUY_03428) | -
14-methyl-hexa-decanoyl-ACP:[acyl-carrier-protein] transferase | CoA_C21H33N7O16P3S + 14 methyl hexa decanoyl ACP <-> fa12coa_C38H65N7O17P3S + Acyl carrier protein | cytosol | 2.3.1.0 | MUY_01821 | -
15-methyl-hexa-decanoyl-ACP:[acyl-carrier-protein] transferase | CoA_C21H33N7O16P3S + 15 methyl hexa decanoyl ACP <-> fa11coa_C38H65N7O17P3S + Acyl carrier protein | cytosol | 2.3.1.0 | MUY_01821 | -
stearyl-ACP:[acyl-carrier-protein] transferase | CoA_C21H33N7O16P3S + Octodecanoyl ACP <-> Stearoyl CoA + Acyl carrier protein | cytosol | 2.3.1.3 | MUY_01821 | -
stearoyl-1-acylglycerol-3-phosphate O-acyltransferase | Stearoyl CoA + 1 octadecanoyl sn glycerol 3 phosphate -> CoA_C21H33N7O16P3S + 1,2 dioctadecanoyl sn glycerol 3 phosphate | cytosol | 2.3.1.51 | MUY_01054 | -
fatty-acid--CoA ligase (tetradecanoate) | ATP_C10H13N5O13P3 + CoA_C21H33N7O16P3S + H+_H + Tetradecanoic acid -> Pyrophosphate_H2O7P2 + AMP_C10H13N5O7P + Tetradecanoyl CoA | cytosol | 6.2.1.3 | (MUY_01150) or (MUY_03141) or (MUY_02182) or (MUY_00273) | -
CDP-diacylglycerol synthetase (n-C18:0) | CTP_C9H13N3O14P3 + 1,2 dioctadecanoyl sn glycerol 3 phosphate <-> Pyrophosphate_H2O7P2 + CDP 1,2 dioctadecanoylglycerol | cytosol | 2.7.7.41 | MUY_01886 | -
Phosphatidylserine syntase (n-C18:0) | L Serine + CDP 1,2 dioctadecanoylglycerol -> CMP_C9H13N3O8P + H+_H + phosphatidylserine dioctadecanoyl | cytosol | 2.7.8.8 | MUY_03464 | -
Octodecanoyl-ACP:NADP+ oxidoreductase (A-specific) | NADPH_C21H27N7O17P3 + H+_H + trans Octodec 2 enoyl ACP -> NADP+_C21H26N7O17P3 + Octodecanoyl ACP | cytosol | 1.3.1.0 | MUY_00933 | -
(3R)-3-Hydroxydecanoyl-[acyl-carrier-protein]:NADP+ oxidoreductase | NADP+_C21H26N7O17P3 + (3R) 3 Hydroxydecanoyl [acyl carrier protein] <-> NADPH_C21H27N7O17P3 + H+_H + 3 Oxodecanoyl [acp] | cytosol | 1.1.1.100 | MUY_01822 | -
trans-Octodec-2-enoyl-ACP:NAD+ oxidoreductase (A-specific) | NADH_C21H27N7O14P2 + H+_H + trans Octodec 2 enoyl ACP -> NAD+_C21H26N7O14P2 + Octodecanoyl ACP | cytosol | 1.3.1.0 | (MUY_01329) or (MUY_03428) | -
12-methyl-tridecanoyl-ACP:malonyl-[acyl-carrier-protein] C-acyltransferase (decarboxylating) | H+_H + Malonyl [acyl carrier protein] + 12 methyl tridecanoyl ACP -> CO2_CO2 + Acyl carrier protein + 14 methyl 3 oxo pentadecanoyl ACP | cytosol | 2.3.1.0 | (MUY_01279 and MUY_01280) or (MUY_01142 and MUY_01280) | -
Butyryl-[acyl-carrier protein]:malonyl-CoA | NADH_C21H27N7O14P2 + H+_H + But 2 enoyl [acyl carrier protein] -> NAD+_C21H26N7O14P2 + Butyryl [acp] | cytosol | 1.3.1.9 | (MUY_01329) or (MUY_03428) | -
6-methyl-trans-hept-2-enoyl-ACP:NADP+ oxidoreductase (A-specific) | NADPH_C21H27N7O17P3 + H+_H + 6 methyl trans hept 2 enoyl ACP -> NADP+_C21H26N7O17P3 + 6 methyl heptanoyl ACP | cytosol | 1.3.1.0 | MUY_00933 | -
(S)-3-Hydroxybutanoyl-CoA:NADP+ oxidoreductase | NADP+_C21H26N7O17P3 + (S) 3 Hydroxybutanoyl CoA <-> NADPH_C21H27N7O17P3 + H+_H + Acetoacetyl CoA | cytosol | 1.1.1.157 | MUY_04105 | -
Octanoyl-[acyl-carrier protein]:malonyl-CoA | NADPH_C21H27N7O17P3 + H+_H + trans Oct 2 enoyl [acp] -> NADP+_C21H26N7O17P3 + Octanoyl [acp] | cytosol | 1.3.1.10 | MUY_00933 | -
15-methyl-3-oxo-hexa-decanoyl-ACP:NADP+ oxidoreductase | NADPH_C21H27N7O17P3 + H+_H + 15 methyl 3 oxo hexa decanoyl ACP <-> NADP+_C21H26N7O17P3 + 15 methyl 3 hydroxy hexa decanoyl ACP | cytosol | 1.1.1.0 | MUY_01822 | -
15-methyl-3-hydroxy-hexa-decanoyl-ACP hydro-lyase | 15 methyl 3 hydroxy hexa decanoyl ACP <-> H2O_H2O + 15 methyl trans hexa dec 2 enoyl ACP | cytosol | 4.2.1.0 | MUY_04008 | -
15-methyl-trans-hexa-dec-2-enoyl-ACP:NAD+ oxidoreductase (A-specific) | NADH_C21H27N7O14P2 + H+_H + 15 methyl trans hexa dec 2 enoyl ACP -> NAD+_C21H26N7O14P2 + 15 methyl hexa decanoyl ACP | cytosol | 1.3.1.0 | (MUY_01329) or (MUY_03428) | -
15-methyl-trans-hexa-dec-2-enoyl-ACP:NADP+ oxidoreductase (A-specific) | NADPH_C21H27N7O17P3 + H+_H + 15 methyl trans hexa dec 2 enoyl ACP -> NADP+_C21H26N7O17P3 + 15 methyl hexa decanoyl ACP | cytosol | 1.3.1.0 | MUY_00933 | -
(3R)-3-Hydroxybutanoyl-[acyl-carrier-protein] hydro-lyase | (R) 3 Hydroxyhexanoyl [acp] <-> H2O_H2O + trans Hex 2 enoyl [acp] | cytosol | 2.3.1.85 | MUY_04008 | -
isohexadecanoyl-phosphatidic acid phosphatase | H2O_H2O + 1,2 diisohexadecanoyl sn glycerol 3 phosphate -> Orthophosphate_HO4P + H+_H + 1,2 Diisohexadecanoyl sn glycerol | cytosol | 3.1.3.4 | MUY_02795 | -
isohexadecanoyl-Diacylglycerol kinase | ATP_C10H13N5O13P3 + 1,2 Diisohexadecanoyl sn glycerol <-> ADP_C10H13N5O10P2 + 1,2 diisohexadecanoyl sn glycerol 3 phosphate | cytosol | 2.7.1.107 | MUY_02795 | -
anteisoheptadecanoyl-Diacylglycerol kinase | ATP_C10H13N5O13P3 + 1,2 Dianteisoheptadecanoyl sn glycerol <-> ADP_C10H13N5O10P2 + 1,2 dianteisoheptadecanoyl sn glycerol 3 phosphate | cytosol | 2.7.1.107 | MUY_02795 | -
anteisoheptadecanoyl-phosphatidic acid phosphatase | H2O_H2O + 1,2 dianteisoheptadecanoyl sn glycerol 3 phosphate -> Orthophosphate_HO4P + H+_H + 1,2 Dianteisoheptadecanoyl sn glycerol | cytosol | 3.1.3.4 | MUY_02795 | -
5-methyl-trans-hex-2-enoyl-ACP:NAD+ oxidoreductase (A-specific) | NADH_C21H27N7O14P2 + H+_H + 5 methyl trans hex 2 enoyl ACP -> NAD+_C21H26N7O14P2 + 5 methyl hexanoyl ACP | cytosol | 1.3.1.0 | (MUY_01329) or (MUY_03428) | -
acyl-CoA dehydrogenase (tetradecanoyl-CoA) | NADH_C21H27N7O14P2 + H+_H + trans Tetradec 2 enoyl CoA -> NAD+_C21H26N7O14P2 + Tetradecanoyl CoA | cytosol | 1.3.99.3 | (MUY_04103) or (MUY_03590) or (MUY_00519) | -
myristoyl-glycerol-3-phosphate O-acyltransferase | sn Glycerol 3 phosphate + Tetradecanoyl CoA -> CoA_C21H33N7O16P3S + 1 tetradecanoyl sn glycerol 3 phosphate | cytosol | 2.3.1.15 | MUY_01820 and MUY_02089 | -
myristoyl-1-acylglycerol-3-phosphate O-acyltransferase | Tetradecanoyl CoA + 1 tetradecanoyl sn glycerol 3 phosphate -> CoA_C21H33N7O16P3S + 1,2 ditetradecanoyl sn glycerol 3 phosphate | cytosol | 2.3.1.51 | MUY_01054 | -
Palmitate:CoA ligase (AMP-forming) | ATP_C10H13N5O13P3 + CoA_C21H33N7O16P3S + H+_H + Hexadecanoic acid_C16H31O2 -> Pyrophosphate_H2O7P2 + AMP_C10H13N5O7P + Palmitoyl CoA | cytosol | 6.2.1.3 | (MUY_01150) or (MUY_03141) or (MUY_00273) or (MUY_02182) | -
palmitoyl-glycerol-3-phosphate O-acyltransferase | sn Glycerol 3 phosphate + Palmitoyl CoA -> CoA_C21H33N7O16P3S + 1 hexadecanoyl sn glycerol 3 phosphate | cytosol | 2.3.1.15 | MUY_01820 and MUY_02089 | -
palmitoyl-1-acylglycerol-3-phosphate O-acyltransferase | Palmitoyl CoA + 1 hexadecanoyl sn glycerol 3 phosphate -> CoA_C21H33N7O16P3S + 1,2 dihexadecanoyl sn glycerol 3 phosphate | cytosol | 2.3.1.51 | MUY_01054 | -
Decanoyl-CoA:acetyl-CoA C-acyltransferase | Acetyl CoA + Decanoyl CoA <-> CoA_C21H33N7O16P3S + 3 Oxododecanoyl CoA | cytosol | 2.3.1.16 | (MUY_03591) or (MUY_04106) | -
FACOAL160(ISO) | ATP_C10H13N5O13P3 + CoA_C21H33N7O16P3S + H+_H + fa6_C16H31O2 -> Pyrophosphate_H2O7P2 + AMP_C10H13N5O7P + fa6coa_C37H63N7O17P3S | cytosol | 6.2.1.3 | (MUY_01150) or (MUY_03141) or (MUY_02182) or (MUY_00273) | -
isohexadecanoyl-1-acylglycerol-3-phosphate O-acyltransferase | fa6coa_C37H63N7O17P3S + 1 isohexadecanoyl sn glycerol 3 phosphate -> CoA_C21H33N7O16P3S + 1,2 diisohexadecanoyl sn glycerol 3 phosphate | cytosol | 2.3.1.51 | MUY_01054 | -
Acetoacetate:CoA ligase (AMP-forming) | ATP_C10H13N5O13P3 + CoA_C21H33N7O16P3S + H+_H + Acetoacetate_C4H5O3 -> Pyrophosphate_H2O7P2 + AMP_C10H13N5O7P + Acetoacetyl CoA | cytosol | 6.2.1.16 | MUY_02182 | -
CDP-diacylglycerol synthetase (n-C14:0) | CTP_C9H13N3O14P3 + 1,2 ditetradecanoyl sn glycerol 3 phosphate <-> Pyrophosphate_H2O7P2 + CDP 1,2 ditetradecanoylglycerol | cytosol | 2.7.7.41 | MUY_01886 | -
Phosphatidylserine syntase (n-C14:0) | L Serine + CDP 1,2 ditetradecanoylglycerol -> CMP_C9H13N3O8P + H+_H + phosphatidylserine ditetradecanoyl | cytosol | 2.7.8.8 | MUY_03464 | -
10-methyl-trans-dodec-2-enoyl-ACP:NAD+ oxidoreductase (A-specific) | NADH_C21H27N7O14P2 + H+_H + 10 methyl trans dodec 2 enoyl ACP -> NAD+_C21H26N7O14P2 + 10 methyl dodecanoyl ACP | cytosol | 1.3.1.0 | (MUY_01329) or (MUY_03428) | -
11-methyl-trans-dodec-2-enoyl-ACP:NADP+ oxidoreductase (A-specific) | NADPH_C21H27N7O17P3 + H+_H + 11 methyl trans dodec 2 enoyl ACP -> NADP+_C21H26N7O17P3 + 11 methyl dodecanoyl ACP | cytosol | 1.3.1.0 | MUY_00933 | -
13-methyl-trans-tetra-dec-2-enoyl-ACP:NADP+ oxidoreductase (A-specific) | NADPH_C21H27N7O17P3 + H+_H + 13 methyl trans tetra dec 2 enoyl ACP -> NADP+_C21H26N7O17P3 + 13 methyl tetra decanoyl ACP | cytosol | 1.3.1.0 | MUY_00933 | -
13-methyl-tetra-decanoyl-ACP:malonyl-[acyl-carrier-protein] C-acyltransferase (decarboxylating) | H+_H + Malonyl [acyl carrier protein] + 13 methyl tetra decanoyl ACP -> CO2_CO2 + Acyl carrier protein + 15 methyl 3 oxo hexa decanoyl ACP | cytosol | 2.3.1.0 | (MUY_01279 and MUY_01280) or (MUY_01142 and MUY_01280) | -
8-methyl-trans-non-2-enoyl-ACP:NADP+ oxidoreductase (A-specific) | NADPH_C21H27N7O17P3 + H+_H + 8 methyl trans non 2 enoyl ACP -> NADP+_C21H26N7O17P3 + 8 methyl nonanoyl ACP | cytosol | 1.3.1.0 | MUY_00933 | -
Tetradecanoyl-[acyl-carrier protein]:malonyl-CoA | NADPH_C21H27N7O17P3 + H+_H + trans Tetradec 2 enoyl [acp] -> NADP+_C21H26N7O17P3 + Tetradecanoyl [acp] | cytosol | 1.3.1.10 | MUY_00933 | -
Decanoyl-[acyl-carrier protein]:malonyl-CoA | NADH_C21H27N7O14P2 + H+_H + trans Dec 2 enoyl [acp] -> NAD+_C21H26N7O14P2 + Decanoyl [acp] | cytosol | 1.3.1.9 | (MUY_01329) or (MUY_03428) | -
14-methyl-trans-pentadec-2-enoyl-ACP:NAD+ oxidoreductase (A-specific) | NADH_C21H27N7O14P2 + H+_H + 14 methyl trans pentadec 2 enoyl ACP -> NAD+_C21H26N7O14P2 + 14 methyl pentadecanoyl ACP | cytosol | 1.3.1.0 | (MUY_01329) or (MUY_03428) | -
Dodecanoyl-[acyl-carrier protein]: malonyl-CoA | NADPH_C21H27N7O17P3 + H+_H + trans Dodec 2 enoyl [acp] -> NADP+_C21H26N7O17P3 + Dodecanoyl [acyl carrier protein] | cytosol | 1.3.1.10 | MUY_00933 | -
dodecanoyl-[acyl-carrier-protein]:malonyl-[acyl-carrier-protein] | H+_H + Dodecanoyl [acyl carrier protein] + Malonyl [acyl carrier protein] -> CO2_CO2 + 3 Oxotetradecanoyl [acp] + Acyl carrier protein | cytosol | 2.3.1.41 | (MUY_01279 and MUY_01280) or (MUY_01142 and MUY_01280) | -
fatty-acid--CoA ligase (hexadecenoate), peroxisomal | ATP_C10H13N5O13P3 + CoA_C21H33N7O16P3S + H+_H + hexadecenoate_C16H29O2 -> Pyrophosphate_H2O7P2 + AMP_C10H13N5O7P + Hexadecenoyl CoA | cytosol | 6.2.1.3 | (MUY_01150) or (MUY_03141) or (MUY_02182) or (MUY_00273) | -
CDP-diacylglycerol synthetase (n-C16:0) | CTP_C9H13N3O14P3 + 1,2 dihexadecanoyl sn glycerol 3 phosphate <-> Pyrophosphate_H2O7P2 + CDP 1,2 dihexadecanoylglycerol | cytosol | 2.7.7.41 | MUY_01886 | -
Phosphatidylserine syntase (n-C16:0) | L Serine + CDP 1,2 dihexadecanoylglycerol -> CMP_C9H13N3O8P + H+_H + phosphatidylserine dihexadecanoyl | cytosol | 2.7.8.8 | MUY_03464 | -
14-methyl-trans-hexa-dec-2-enoyl-ACP:NADP+ oxidoreductase (A-specific) | NADPH_C21H27N7O17P3 + H+_H + 14 methyl trans hexa dec 2 enoyl ACP -> NADP+_C21H26N7O17P3 + 14 methyl hexa decanoyl ACP | cytosol | 1.3.1.0 | MUY_00933 | -
6-methyl-trans-oct-2-enoyl-ACP:NADP+ oxidoreductase (A-specific) | NADPH_C21H27N7O17P3 + H+_H + 6 methyl trans oct 2 enoyl ACP -> NADP+_C21H26N7O17P3 + 6 methyl octanoyl ACP | cytosol | 1.3.1.0 | MUY_00933 | -
acyl-CoA dehydrogenase (decanoyl-CoA) | NADH_C21H27N7O14P2 + H+_H + trans Dec 2 enoyl CoA -> NAD+_C21H26N7O14P2 + Decanoyl CoA | cytosol | 1.3.99.3 | (MUY_04103) or (MUY_03590) or (MUY_00519) | -
4-methyl-trans-hex-2-enoyl-ACP:NAD+ oxidoreductase (A-specific) | NADH_C21H27N7O14P2 + H+_H + 4 methyl trans hex 2 enoyl ACP -> NAD+_C21H26N7O14P2 + 4 methyl hexanoyl ACP | cytosol | 1.3.1.0 | (MUY_01329) or (MUY_03428) | -
acyl-CoA dehydrogenase (hexanoyl-CoA) | NADH_C21H27N7O14P2 + H+_H + trans Hex 2 enoyl CoA -> NAD+_C21H26N7O14P2 + Hexanoyl CoA | cytosol | 1.3.99.3 | (MUY_04103) or (MUY_03590) or (MUY_00519) | -
9-methyl-trans-dec-2-enoyl-ACP:NADP+ oxidoreductase (A-specific) | NADPH_C21H27N7O17P3 + H+_H + 9 methyl trans dec 2 enoyl ACP -> NADP+_C21H26N7O17P3 + 9 methyl decanoyl ACP | cytosol | 1.3.1.0 | MUY_00933 | -
Octanoyl-[acyl-carrier protein]:malonyl-CoA | NADH_C21H27N7O14P2 + H+_H + trans Oct 2 enoyl [acp] -> NAD+_C21H26N7O14P2 + Octanoyl [acp] | cytosol | 1.3.1.9 | (MUY_01329) or (MUY_03428) | -
Octanoyl-[acyl-carrier protein]:malonyl-[acyl-carrier-protein] | H+_H + Octanoyl [acp] + Malonyl [acyl carrier protein] -> CO2_CO2 + 3 Oxodecanoyl [acp] + Acyl carrier protein | cytosol | 2.3.1.41 | (MUY_01279 and MUY_01280) or (MUY_01142 and MUY_01280) | -
12-methyl-trans-tridec-2-enoyl-ACP:NAD+ oxidoreductase (A-specific) | NADH_C21H27N7O14P2 + H+_H + 12 methyl trans tridec 2 enoyl ACP -> NAD+_C21H26N7O14P2 + 12 methyl tridecanoyl ACP | cytosol | 1.3.1.0 | (MUY_01329) or (MUY_03428) | -
Butyryl-[acyl-carrier protein]:malonyl-CoA | NADPH_C21H27N7O17P3 + H+_H + But 2 enoyl [acyl carrier protein] -> NADP+_C21H26N7O17P3 + Butyryl [acp] | cytosol | 1.3.1.10 | MUY_00933 | -
isoheptadecanoyl-phosphatidate cytidylyltransferase | CTP_C9H13N3O14P3 + 1,2 diisoheptadecanoyl sn glycerol 3 phosphate <-> Pyrophosphate_H2O7P2 + CDP 1,2 diisoheptadecanoylglycerol | cytosol | 2.7.7.41 | MUY_01886 | -
isoheptadecanoyl-CDPdiacylglycerol-serine O-phosphatidyltransferase | L Serine + CDP 1,2 diisoheptadecanoylglycerol -> CMP_C9H13N3O8P + H+_H + Diisoheptadecanoylphosphatidylserine_C40H76NO10P | cytosol | 2.7.8.8 | MUY_03464 | -
isohexadecanoyl-glycerol-3-phosphate O-acyltransferase | sn Glycerol 3 phosphate + fa6coa_C37H63N7O17P3S -> CoA_C21H33N7O16P3S + 1 isohexadecanoyl sn glycerol 3 phosphate | cytosol | 2.3.1.15 | MUY_01820 and MUY_02089 | -
Phosphatidate phosphatase (n-C16:0) | H2O_H2O + 1,2 dihexadecanoyl sn glycerol 3 phosphate -> Orthophosphate_HO4P + H+_H + 1,2 Diacyl sn glycerol dihexadecanoyl | cytosol | 3.1.3.4 | MUY_02795 | -
Phosphatidate phosphatase (n-C14:0) | H2O_H2O + 1,2 ditetradecanoyl sn glycerol 3 phosphate -> Orthophosphate_HO4P + H+_H + 1,2 Diacyl sn glycerol ditetradecanoyl | cytosol | 3.1.3.4 | MUY_02795 | -
diacylglycerol kinase (n-C14:0) | ATP_C10H13N5O13P3 + 1,2 Diacyl sn glycerol ditetradecanoyl <-> ADP_C10H13N5O10P2 + 1,2 ditetradecanoyl sn glycerol 3 phosphate | cytosol | 2.7.1.107 | MUY_02795 | -
(S)-3-Hydroxybutanoyl-CoA hydro-lyase | (S) 3 Hydroxybutanoyl CoA <-> H2O_H2O + Crotonoyl CoA | cytosol | 4.2.1.17 | MUY_03139 | -
(S)-3-Hydroxytetradecanoyl-CoA hydro-lyase | (S) 3 Hydroxytetradecanoyl CoA <-> H2O_H2O + trans Tetradec 2 enoyl CoA | cytosol | 4.2.1.17 | MUY_03139 | -
(3R)-3-Hydroxypalmitoyl-[acyl-carrier-protein] hydro-lyase | (3R) 3 Hydroxytetradecanoyl [acyl carrier protein] <-> H2O_H2O + trans Tetradec 2 enoyl [acp] | cytosol | 2.3.1.85 | MUY_04008 | -
(3R)-3-Hydroxybutanoyl-[acyl-carrier-protein] hydro-lyase | (3R) 3 Hydroxyoctanoyl [acyl carrier protein] <-> H2O_H2O + trans Oct 2 enoyl [acp] | cytosol | 2.3.1.85 | MUY_04008 | -
(S)-Hydroxyhexanoyl-CoA hydro-lyase | (S) Hydroxyhexanoyl CoA <-> H2O_H2O + trans Hex 2 enoyl CoA | cytosol | 4.2.1.17 | MUY_03139 | -
(S)-Hydroxydecanoyl-CoA hydro-lyase | (S) Hydroxydecanoyl CoA <-> H2O_H2O + trans Dec 2 enoyl CoA | cytosol | 4.2.1.17 | MUY_03139 | -
(3R)-3-Hydroxypalmitoyl-[acyl-carrier-protein] hydro-lyase | (3R) 3 Hydroxypalmitoyl [acyl carrier protein] <-> H2O_H2O + trans Hexadec 2 enoyl [acp] | cytosol | 2.3.1.85 | MUY_04008 | -
(3R)-3-Hydroxybutanoyl-[acyl-carrier-protein] hydro-lyase | (3R) 3 Hydroxybutanoyl [acyl carrier protein] <-> H2O_H2O + But 2 enoyl [acyl carrier protein] | cytosol | 4.2.1.58 | MUY_04008 | -
(S)-3-Hydroxyhexadecanoyl-CoA hydro-lyase | (S) 3 Hydroxyhexadecanoyl CoA <-> H2O_H2O + trans Hexadec 2 enoyl CoA | cytosol | 4.2.1.17 | MUY_03139 | -
(S)-3-Hydroxydodecanoyl-CoA hydro-lyase | (S) 3 Hydroxydodecanoyl CoA <-> H2O_H2O + 2 trans Dodecenoyl CoA | cytosol | 4.2.1.17 | MUY_03139 | -
(S)-Hydroxyoctanoyl-CoA hydro-lyase | (S) Hydroxyoctanoyl CoA <-> H2O_H2O + trans Oct 2 enoyl CoA | cytosol | 4.2.1.17 | MUY_03139 | -
(3R)-3-Hydroxybutanoyl-[acyl-carrier-protein] hydro-lyase | (R) 3 Hydroxydodecanoyl [acp] <-> H2O_H2O + trans Dodec 2 enoyl [acp] | cytosol | 2.3.1.85 | MUY_04008 | -
Phosphatidate phosphatase (n-C18:0) | H2O_H2O + 1,2 dioctadecanoyl sn glycerol 3 phosphate -> Orthophosphate_HO4P + H+_H + 1,2 Diacyl sn glycerol dioctadecanoyl | cytosol | 3.1.3.4 | MUY_02795 | -
stearoyl-glycerol-3-phosphate O-acyltransferase | sn Glycerol 3 phosphate + Stearoyl CoA -> CoA_C21H33N7O16P3S + 1 octadecanoyl sn glycerol 3 phosphate | cytosol | 2.3.1.15 | MUY_01820 and MUY_02089 | -
isoheptadecanoyl-glycerol-3-phosphate O-acyltransferase | sn Glycerol 3 phosphate + fa11coa_C38H65N7O17P3S -> CoA_C21H33N7O16P3S + 1 isoheptadecanoyl sn glycerol 3 phosphate | cytosol | 2.3.1.15 | MUY_01820 and MUY_02089 | -
anteisoheptadecanoyl-glycerol-3-phosphate O-acyltransferase | sn Glycerol 3 phosphate + fa12coa_C38H65N7O17P3S -> CoA_C21H33N7O16P3S + 1 anteisoheptadecanoyl sn glycerol 3 phosphate | cytosol | 2.3.1.15 | MUY_01820 and MUY_02089 | -
isopentadecanoyl-glycerol-3-phosphate O-acyltransferase | sn Glycerol 3 phosphate + fa3coa_C36H61N7O17P3S -> CoA_C21H33N7O16P3S + 1 isopentadecanoyl sn glycerol 3 phosphate | cytosol | 2.3.1.15 | MUY_01820 and MUY_02089 | -
Acetyl-CoA:carbon-dioxide ligase (ADP-forming) | Acetyl CoA + Carboxybiotin carboxyl carrier protein <-> Malonyl CoA + Holo | cytosol | 6.4.1.2 | MUY_03214 and MUY_03213 | -
trans,trans-Farnesyl-diphosphate:isopentenyl-diphosphate | Isopentenyl diphosphate + trans,trans Farnesyl diphosphate -> Pyrophosphate_H2O7P2 + Geranylgeranyl diphosphate | cytosol | 2.5.1.29 | MUY_02479 and MUY_02481 | -
GGTT | Isopentenyl diphosphate + Geranylgeranyl diphosphate -> Pyrophosphate_H2O7P2 + all trans Pentaprenyl diphosphate | cytosol | 2.5.1.81 | MUY_02479 and MUY_02481 | -
PPTT | Isopentenyl diphosphate + all trans Pentaprenyl diphosphate -> Pyrophosphate_H2O7P2 + all trans Hexaprenyl diphosphate | cytosol | 2.5.1.33 | MUY_02479 and MUY_02481 | -
Generic lipid content reaction | Generic_lipid content_C20H28O -> 6.06e-05 phosphatidylethanolamine ditetradecanoyl + 5.57e-05 phosphatidylethanolamine dihexadecanoyl + 5.15e-05 phosphatidylethanolamine dioctadecanoyl + 5.78e-05 Phosphatidylglycerol ditetradecanoyl + 5.33e-05 Phosphatidylglycerol dihexadecanoyl + 4.95e-05 Phosphatidylglycerol dioctadecanoyl + 5.35e-05 Diisoheptadecanoylphosphatidylethanolamine_C39H78NO8P + 5.35e-05 Dianteisoheptadecanoylphosphatidylethanolamine_C39H78NO8P + 6.06e-05 Diisotetradecanoylphosphatidylethanolamine_C33H66NO8P + 5.8e-05 Diisopentadecanoylphosphatidylethanolamine_C35H70NO8P + 5.8e-05 Dianteisopentadecanoylphosphatidylethanolamine_C35H70NO8P + 5.57e-05 Diisohexadecanoylphosphatidylethanolamine_C37H74NO8P + 5.14e-05 Diisoheptadecanoylphosphatidylglycerol_C40H78O10P + 5.14e-05 Dianteisoheptadecanoylphosphatidylglycerol_C40H78O10P + 5.78e-05 Diisotetradecanoylphosphatidylglycerol_C34H66O10P + 5.55e-05 Diisopentadecanoylphosphatidylglycerol_C36H70O10P + 5.55e-05 Dianteisopentadecanoylphosphatidylglycerol_C36H70O10P + 5.33e-05 Diisohexadecanoylphosphatidylglycerol_C38H74O10P + 2.85e-05 Palmitoylcardiolipin_C73H140O17P2 + 3.11e-05 Myristoylcardiolipin_C65H124O17P2 + 2.63e-05 Stearoylcardiolipin_C81H156O17P2 + 2.74e-05 Isoheptadecanoylcardiolipin_C77H148O17P2 + 2.74e-05 Anteisoheptadecanoylcardiolipin_C77H148O17P2 + 2.97e-05 Isopentadecanoylcardiolipin_C69H132O17P2 + 2.97e-05 Anteisopentadecanoylcardiolipin_C69H132O17P2 + 2.85e-05 Isohexadecanoylcardiolipin_C73H140O17P2 | cytosol | - | - | -
anteisoheptadecanoyl-cardiolipin synthase | 2 Dianteisoheptadecanoylphosphatidylglycerol_C40H78O10P <-> Glycerol_C3H8O3 + Anteisoheptadecanoylcardiolipin_C77H148O17P2 | cytosol | - | MUY_04031 | -
isohexadecanoyl-cardiolipin synthase | 2 Diisohexadecanoylphosphatidylglycerol_C38H74O10P <-> Glycerol_C3H8O3 + Isohexadecanoylcardiolipin_C73H140O17P2 | cytosol | - | MUY_04031 | -
isopentadecanoyl-cardiolipin synthase | 2 Diisopentadecanoylphosphatidylglycerol_C36H70O10P <-> Glycerol_C3H8O3 + Isopentadecanoylcardiolipin_C69H132O17P2 | cytosol | - | MUY_04031 | -
isotetradecanoyl-cardiolipin synthase | 2 Diisotetradecanoylphosphatidylglycerol_C34H66O10P <-> Glycerol_C3H8O3 + Isotetradecanoylcardiolipin_C65H124O17P2 | cytosol | - | MUY_04031 | -
palmitoyl-cardiolipin synthase | 2 Phosphatidylglycerol dihexadecanoyl <-> Glycerol_C3H8O3 + Palmitoylcardiolipin_C73H140O17P2 | cytosol | - | MUY_04031 | -
isoheptadecanoyl-cardiolipin synthase | 2 Diisoheptadecanoylphosphatidylglycerol_C40H78O10P <-> Glycerol_C3H8O3 + Isoheptadecanoylcardiolipin_C77H148O17P2 | cytosol | - | MUY_04031 | -
anteisopentadecanoyl-cardiolipin synthase | 2 Dianteisopentadecanoylphosphatidylglycerol_C36H70O10P <-> Glycerol_C3H8O3 + Anteisopentadecanoylcardiolipin_C69H132O17P2 | cytosol | - | MUY_04031 | -
stearoyl-cardiolipin synthase | 2 Phosphatidylglycerol dioctadecanoyl <-> Glycerol_C3H8O3 + Stearoylcardiolipin_C81H156O17P2 | cytosol | - | MUY_04031 | -
myristoyl-cardiolipin synthase | 2 Phosphatidylglycerol ditetradecanoyl <-> Glycerol_C3H8O3 + Myristoylcardiolipin_C65H124O17P2 | cytosol | - | MUY_04031 | -

Subsystem: Fatty Acids and Lipids